Protoporphyrin-IX biosynthesis in Cupriavidus pinatubonensis (strain JMP 134 / LMG 1197) (Cupriavidus necator (strain JMP 134))

Class: Porphyrin-containing compound metabolism

Sub-pathway: 5-aminolevulinate from L-glutamyl-tRNA(Glu)
Step 1 of 2: Glutamyl-tRNA reductase, gene hemA (Reut_A3043), UniProt Q46WT0, EC 1.2.1.70
  (S)-4-amino-5-oxopentanoate + tRNA(Glu) + NADP(+) = L-glutamyl-tRNA(Glu) + NADPH + H(+) [RHEA:12344]
  Function: Catalyzes the NADPH-dependent reduction of glutamyl-tRNA(Glu) to glutamate 1-semialdehyde (GSA).
  Evidence for the pathway: by sequence model
Step 2 of 2: Glutamate-1-semialdehyde 2,1-aminomutase, gene hemL (Reut_A2625), UniProt Q46XZ7, EC 5.4.3.8
  (S)-4-amino-5-oxopentanoate = 5-aminolevulinate [RHEA:14265]
  Cofactors: pyridoxal 5'-phosphate
  Location: Cytoplasm
  Evidence for the pathway: by sequence model

Sub-pathway: coproporphyrinogen-III from 5-aminolevulinate
Step 4 of 4: Uroporphyrinogen decarboxylase, gene hemE (Reut_A3342), UniProt Q46VY4, EC 4.1.1.37
  uroporphyrinogen III + 4 H(+) = coproporphyrinogen III + 4 CO2 [RHEA:19865]
  Location: Cytoplasm
  Function: Catalyzes the decarboxylation of four acetate groups of uroporphyrinogen-III to yield coproporphyrinogen-III.
  Evidence for the pathway: by sequence model
